EC 1.3.3.18: 5-bromoskatole synthase

Reaction catalysed:
- 5-bromo-L-tryptophan + O2 = 5-bromoskatole + cyanide + CO2 + H2O2
Other names: skatole synthase
Comments:
- The enzyme, isolated from the cyanobacterium Nostoc punctiforme, requires Fe(II). It is an oxygen-dependent diiron oxidase.
- The C-2 hydrogen of tryptophan is transferred in the reaction to the methyl group of skatole.
- The enzyme also acts on L-tryptophan, forming skatole.
Class: Oxidoreductases (EC 1.-.-.-) > Acting on the CH-CH group of donors (EC 1.3.-.-) > With oxygen as acceptor (EC 1.3.3.-)
Rhea reactions: L-tryptophan + O2 = skatole + hydrogen cyanide + H2O2 + CO2 (RHEA:86363); 5-bromo-L-tryptophan + O2 = 5-bromoskatole + hydrogen cyanide + H2O2 + CO2 (RHEA:86367)
Cofactors recorded on its proteins: Fe(2+) (1)

Swiss-Prot proteins (1 in 1 organisms):
- Nostoc punctiforme (strain NIES-2108): sktA (A0A367RF96)
